hsa-miR-6734-5p
Homo sapiens, miRTarBase

Content: experimentally tested microRNA to target interactions; genes are those of the organism named

Weak evidence from HITS-CLIP, PMID 19536157 (2):
- TMEM11 (transmembrane protein 11)
- AJAP1 (adherens junctions associated protein 1)

Weak evidence from HITS-CLIP, PMID 23313552 (7):
DCUN1D5, ENTREP3, GSN, ITPRIPL2, MTA1, SLC2A5, TEX261

Weak evidence from HITS-CLIP, PMID 23824327 (5):
- OMA1 (OMA1 zinc metallopeptidase)
- ARK2C (arkadia (RNF111) C-terminal like ring finger ubiquitin ligase 2C)
- NCS1 (neuronal calcium sensor 1)
- SCIMP (SLP adaptor and CSK interacting membrane protein)
- ALDOC (aldolase, fructose-bisphosphate C)

Weak evidence from HITS-CLIP, PMID 24906430 (1):
CDK15

Weak evidence from HITS-CLIP, PMID 27418678 (2):
- REEP3 (receptor accessory protein 3)
- KIF3B (kinesin family member 3B)

Weak evidence from PAR-CLIP, PMID 20371350 (9):
AURKA, BAK1, MAP2K6, MED26, MMP17, OGT, PLAGL2, RRP7A, SLC7A5

Weak evidence from PAR-CLIP, PMID 21572407 (4):
- UBXN2B (UBX domain protein 2B)
- RAD18 (RAD18 E3 ubiquitin protein ligase)
- YIPF6 (Yip1 domain family member 6)
- HNRNPA0 (heterogeneous nuclear ribonucleoprotein A0)

Weak evidence from PAR-CLIP, PMID 22012620 (1):
- AGK (acylglycerol kinase)

Weak evidence from PAR-CLIP, PMID 22100165 (13):
- TPD52 (tumor protein D52)
- MED30 (mediator complex subunit 30)
- CASTOR2 (cytosolic arginine sensor for mTORC1 subunit 2)
- SLC25A44 (solute carrier family 25 member 44)
- TPST2 (tyrosylprotein sulfotransferase 2)
- ZDHHC3 (zDHHC palmitoyltransferase 3)
- AGO1 (argonaute RISC component 1)
- ASTN1 (astrotactin 1)
- PCP4L1 (Purkinje cell protein 4 like 1)
- NSUN3 (NOP2/Sun RNA methyltransferase 3)
- CDH7 (cadherin 7)
- SMOC1 (SPARC related modular calcium binding 1)
- SRGAP2 (SLIT-ROBO Rho GTPase activating protein 2)

Weak evidence from PAR-CLIP, PMID 22291592 (3):
STAT5B, TMEM119, CREB1

Weak evidence from PAR-CLIP, PMID 23446348 (5):
- MED28 (mediator complex subunit 28)
- BRIX1 (biogenesis of ribosomes BRX1)
- SRM (spermidine synthase)
- SF3B3 (splicing factor 3b subunit 3)
- CALM3 (calmodulin 3)

Weak evidence from PAR-CLIP, PMID 23592263 (44):
- TLR5 (toll like receptor 5)
- MCRIP1 (MAPK regulated corepressor interacting protein 1)
- PNMA8B (PNMA family member 8B)
- CSTF1 (cleavage stimulation factor subunit 1)
- ASPH (aspartate beta-hydroxylase)
- UBN2 (ubinuclein 2)
- ATG9A (autophagy related 9A)
- SPNS1 (SPNS lysolipid transporter 1, lysophospholipid)
- EIF1 (eukaryotic translation initiation factor 1)
- TAB2 (TGF-beta activated kinase 1 (MAP3K7) binding protein 2)
- EVI5L (ecotropic viral integration site 5 like)
- SUGT1 (SGT1 assembly cochaperone of MIS12 kinetochore complex)
- PLXND1 (plexin D1)
- MSANTD3 (Myb/SANT DNA binding domain containing 3)
- TACR3 (tachykinin receptor 3)
- OLR1 (oxidized low density lipoprotein receptor 1)
- NAV1 (neuron navigator 1)
- PTPRE (protein tyrosine phosphatase receptor type E)
- KMT5A (lysine methyltransferase 5A)
- CLCN7 (Cl-/H+ antiporter 7)
- NOS1AP (nitric oxide synthase 1 adaptor protein)
- WFIKKN2 (WAP, follistatin/kazal, immunoglobulin, kunitz and netrin domain containing 2)
- E2F3 (E2F transcription factor 3)
- HLA-DOA (major histocompatibility complex, class II, DO alpha)
- PDP2 (pyruvate dehydrogenase phosphatase catalytic subunit 2)
- PSME3 (proteasome activator subunit 3)
- NDUFA5 (NADH:ubiquinone oxidoreductase subunit A5)
- CBX5 (chromobox 5)
- TMBIM6 (transmembrane BAX inhibitor motif containing 6)
- YWHAE (tyrosine 3-monooxygenase/tryptophan 5-monooxygenase activation protein epsilon)
- ILRUN (inflammation and lipid regulator with UBA-like and NBR1-like domains)
- SHMT1 (serine hydroxymethyltransferase 1)
- MEX3A (mex-3 RNA binding family member A)
- RIN3 (Ras and Rab interactor 3)
- ZMAT5 (zinc finger matrin-type 5)
- ARHGEF2 (Rho/Rac guanine nucleotide exchange factor 2)
- SEPTIN8 (septin 8)
- ARRB2 (arrestin beta 2)
- MAP3K9 (mitogen-activated protein kinase kinase kinase 9)
- ATXN7L3B (ataxin 7 like 3B)
- SP1 (Sp1 transcription factor)
- ABCC5 (ATP binding cassette subfamily C member 5)
- LASP1 (LIM and SH3 protein 1)
- SPRY4 (sprouty RTK signaling antagonist 4)

Weak evidence from PAR-CLIP, PMID 24398324 (2):
- TXNIP (thioredoxin interacting protein)
- RBPJL (recombination signal binding protein for immunoglobulin kappa J region like)

Weak evidence from PAR-CLIP, PMID 26701625 (25):
- MLF2 (myeloid leukemia factor 2)
- RNF187 (ring finger protein 187)
- TMEM127 (transmembrane protein 127)
- SHANK3 (SH3 and multiple ankyrin repeat domains 3)
- ADIRF (adipogenesis regulatory factor)
- TTLL12 (tubulin tyrosine ligase like 12)
- C22orf39 (chromosome 22 open reading frame 39)
- ZNF609 (zinc finger protein 609)
- MSN (moesin)
- FOXK1 (forkhead box K1)
- WDR45B (WD repeat domain 45B)
- RPL7L1 (ribosomal protein L7 like 1)
- NACC1 (nucleus accumbens associated 1)
- ELFN2 (extracellular leucine rich repeat and fibronectin type III domain containing 2)
- SCAMP2 (secretory carrier membrane protein 2)
- LARP1 (La ribonucleoprotein 1, translational regulator)
- NPTXR (neuronal pentraxin receptor)
- SEPTIN9 (septin 9)
- ZNF787 (zinc finger protein 787)
- WASF2 (WASP family member 2)
- PPIB (peptidylprolyl isomerase B)
- KMT2B (lysine methyltransferase 2B)
- LMNB2 (lamin B2)
- HS6ST1 (heparan sulfate 6-O-sulfotransferase 1)
- APEX1 (apurinic/apyrimidinic endodeoxyribonuclease 1)

Weak evidence from PAR-CLIP, PMID 27292025 (7):
G6PC3, EIF5AL1, ZNF805, RPS6KL1, STIM1, PPP1R11, GDE1
